Pathway figure: Models for processes involved in the synthesis and trans-cytoplasmic membrane export of bacterial glycans
Paper: ABC Transporters Involved in Export of Cell Surface Glycoconjugates. Leslie Cuthbertson, et al. Microbiol Mol Biol Rev. 2010 Sep;74(3):341-362. PMC2937517, F1

Caption: Models for processes involved in the synthesis and trans-cytoplasmic membrane export of bacterial glycans. In the Wzx/Wzy-dependent pathway, individual lipid-linked repeat units are synthesized by glycosyltransferase enzymes (illustrated in yellow in each model) located at the interface of the cytoplasm and the membrane. The lipid-linked repeat units are exported via the Wzx flippase (a putative transporter of unknown mechanism) and polymerized at the periplasmic face of the membrane. The polymer grows in a blockwise process, by addition of new repeat units to the reducing end of the glycan in a reaction requiring the Wzy polymerase. In the ABC transporter-dependent pathway, the chain is elongated by addition of monomers to the nonreducing terminus of a lipid-linked intermediate and is completed in the cytoplasm, prior to export via the ABC transporter. In the synthase-dependent system, a single protein is thought to serve as both a polymerase and an exporter, but the details of the export process are unknown. There is no unifying involvement of a lipid acceptor in the synthase pathway, and even the direction of chain growth may differ, depending on the system. Glycans (or glycoses) derived from these pathways can be attached to protein, lipid, LPS, or peptidoglycan acceptors. In the case of some glycoconjugates in Gram-negative bacteria, the final cellular location may depend on additional export pathways to transfer the molecule across the outer membrane.
